Nr4a2 (MGI:MGI:1352456)
GO-CAM causal activity model. Organism: Mus musculus.

Annotated activities:
- Nr4a2 has DNA binding [PMID 14671317]
- Nr4a2 has RNA polymerase II cis-regulatory region sequence-specific DNA binding; occurs in neuron [PMID 19515692]
- Nr4a2 acts causally upstream of or within positive regulation of transcription by RNA polymerase II (input Gch1) [PMID 16782508, PMID 17394463]
- Nr4a2 acts causally upstream of or within regulation of respiratory gaseous exchange [PMID 14742729]
- Nr4a2 acts causally upstream of or within obsolete response to inorganic substance [PMID 1491694]
- Nr4a2 acts causally upstream of or within general adaptation syndrome [PMID 12385813]
- Nr4a2 acts causally upstream of or within positive regulation of transcription by RNA polymerase II [PMID 14671317]
- Nr4a2 acts causally upstream of or within positive regulation of catalytic activity (input Th) [PMID 11517332]
- Nr4a2 acts causally upstream of or within negative regulation of neuron apoptotic process [PMID 10585298, PMID 20566846]
- Nr4a2 acts causally upstream of or within habenula development (results in development of habenula) [PMID 19906978]
- Nr4a2 acts causally upstream of or within adult locomotory behavior [PMID 12385813]
- Nr4a2 acts causally upstream of or within nervous system development [PMID 9092472]
- Nr4a2 acts causally upstream of or within dopamine metabolic process (occurs in brain) [PMID 12385813]
- Nr4a2 acts causally upstream of or within neuron differentiation (occurs in midbrain; results in acquisition of features of dopaminergic neuron) [PMID 14622207, PMID 9520484]
- Nr4a2 acts causally upstream of or within response to insecticide [PMID 8737662]
- Nr4a2 acts causally upstream of or within dopamine biosynthetic process (occurs in ventral tegmental nucleus) [PMID 9608532]
- Nr4a2 acts causally upstream of or within response to hypoxia [PMID 14742729]
- Nr4a2 acts causally upstream of or within dopamine biosynthetic process (occurs in midbrain) [PMID 16782508]
- Nr4a2 acts causally upstream of or within positive regulation of DNA-templated transcription [PMID 8961274]
- Nr4a2 acts causally upstream of or within post-embryonic development [PMID 9608532]
- Nr4a2 acts causally upstream of or within regulation of gene expression (occurs in midbrain) [PMID 19515692]
- Nr4a2 acts causally upstream of or within dopamine biosynthetic process (occurs in substantia nigra) [PMID 9608532]
- Nr4a2 acts causally upstream of or within response to amphetamine [PMID 12385813]
- Nr4a2 acts causally upstream of or within central nervous system projection neuron axonogenesis [PMID 10585298]
- Nr4a2 acts causally upstream of or within gene expression (occurs in substantia nigra) [PMID 10465447]
- Nr4a2 acts causally upstream of or within central nervous system neuron differentiation (occurs in midbrain; results in acquisition of features of dopaminergic neuron) [PMID 11113533]
- Nr4a2 acts causally upstream of or within regulation of dopamine metabolic process [PMID 12915123]
- Nr4a2 acts causally upstream of or within cellular response to oxidative stress (occurs in neuron) [PMID 20566846]
- Nr4a2 acts causally upstream of or within neuron migration (results in movement of dopaminergic neuron) [PMID 10585298]
- Nr4a2 acts causally upstream of or within positive regulation of transcription by RNA polymerase II (input Th) [PMID 16782508]
- Nr4a2 acts causally upstream of or within neuron differentiation (occurs in midbrain; results in acquisition of features of CNS neuron (sensu Vertebrata)) [PMID 14622207, PMID 9520484]
- Nr4a2 acts causally upstream of or within regulation of DNA-templated transcription [PMID 19906978]
- Nr4a2 acts causally upstream of or within gene expression (occurs in ventral tegmental nucleus) [PMID 10465447]
- Nr4a2 acts causally upstream of or within neuron maturation (results in maturation of dopaminergic neuron) [PMID 10585298]
- Nr4a2 has nuclear receptor activity [PMID 9092472]
- Nr4a2 has protein binding; input Rxra [PMID 18784308]
- Nr4a2 has protein binding; input Cdkn1c [PMID 14671317]
- Nr4a2 has protein binding; input Nr4a1 [PMID 10523643]
- Nr4a2 has protein binding; input Hspa8 [PMID 18346207]
- Nr4a2 has protein binding; input Sgsm1 [PMID 18784308]
- Nr4a2 has protein binding [PMID 8961274]
- Nr4a2 has sequence-specific DNA binding [PMID 8737662]
Other statements:
- Nr4a2 (located in nucleus (part of future neurohypophysis)) [PMID 18388149]
- Nr4a2 (located in nucleus (part of pituitary gland)) [PMID 18388149]
- Nr4a2 (located in nucleus) [PMID 11749040]